Folate biosynthesis

Organism: Neospora caninum Liverpool
Source: Library of Apicomplexan Metabolic Pathways (LAMP)

Enzymes:
- Sepiapterin reductase; EC Number: 1.1.1.153; Gene id: NCLIV_031930
- 6,7-dihydropteridine reductase; EC Number: 1.5.1.34; Gene id: NCLIV_014630
- Bifunctional dihydrofolate reductase/thymidylate synthase; EC Number: 1.5.1.3; 2.1.1.45; Gene id: NCLIV_065390
- Bifunctional methylenetetrahydrofolate dehydrogenase/methenyltetrahydrofolate cyclohydrolase; EC Number: 1.5.1.5; 3.5.4.9; Gene id: NCLIV_029470
- Molybdopterin cofactor synthesis protein 2 (MOCS2/MoaE); EC Number: 2.-.-.-; Gene id: NCLIV_034285
- Serine hydroxymethyltransferase; EC Number: 2.1.2.1; Gene id: NCLIV_049400
- Methionyl-tRNA formyltransferase; EC Number: 2.1.2.9; Gene id: NCLIV_050010
- Bifunctional dihydropteroate synthase/dihydro-hydroxymethylpterin pyrophosphokinase; EC Number: 2.5.1.15; 2.7.6.3; Gene id: NCLIV_027230
- Aminodeoxychorismate synthase; EC Number: 2.6.1.85; Gene id: NCLIV_022000
- Alkaline phosphatase; EC Number: 3.1.3.1; Gene id: NCLIV_007470
- Alkaline phosphatase; EC Number: 3.1.3.1; Gene id: NCLIV_039680
- Gamma-glutamyl hydrolase; EC Number: 3.4.19.9; Gene id: NCLIV_018100
- GTP cyclohydrolase; EC Number: 3.5.4.16; Gene id: NCLIV_008130
- Dihydroneopterin aldolase; EC Number: 4.1.2.25; Gene id: Missing in annotation
- Aminodeoxy-chorismate lyase; EC Number: 4.1.3.38; Gene id: Missing in annotation
- 6-pyruvoyltetrahydro-pterin synthase; EC Number: 4.2.3.12; Gene id: Missing in annotation
- Bifunctional tetrahydrofolylpolyglutamate synthase/dihydrofolate synthase; EC Number: 6.3.2.12; 6.3.2.17; Gene id: NCLIV_035540
- Molybdopterin cofactor synthesis protein 1 (MOCS1/MoaA); EC Number: none; Gene id: NCLIV_000440
- Molybdopterin cofactor synthesis protein 1 (MOCS1); EC Number: none; Gene id: NCLIV_013520
- Molybdopterin cofactor synthesis protein 1 (MOCS1/MoaC); EC Number: none; Gene id: NCLIV_017070
- Folate/biopterin (BT1 family) transporter; EC Number: none; Gene id: NCLIV_020200
- Pterin (BT1 family) transporter; EC Number: none; Gene id: NCLIV_023040
- Folate/Methotrexate transporter; EC Number: none; Gene id: NCLIV_026780
- Pterin (BT1 family) transporter; EC Number: none; Gene id: NCLIV_031680
- Folate/biopterin (BT1 family) transporter; EC Number: none; Gene id: NCLIV_039560
- Folate/Methotrexate transporter; EC Number: none; Gene id: NCLIV_047540
- Molybdopterin cofactor synthesis protein 3 (MOCS3/MoaB); EC Number: none; Gene id: NCLIV_049260
- Pterin (BT1 family) transporter; EC Number: none; Gene id: NCLIV_050350
- Sulfite oxidase; EC Number: 1.8.3.1; Gene id: NCLIV_002115

Folic acid, also known as Vitamin B9 is important to several biological functions. The folate derivative, 5,10-methylene-tetrahydrofolate is essential for the synthesis of dTMP from dUMP and it is therefore crucial for DNA replication and cell division. Tetrahydrofolate is an essential substrate in the biosynthesis of amino acid, glycine. Drugs targeting folate biosynthesis pathway has long been prescribed as anti-malarial agents. The two essential precursors of folate biosynthesis are 4-aminobenzoate (a product of shikimate biosynthesis pathway) and GTP. Thymidylate cycle, a part of folate biosynthesis pathway (below) plays important role in the generation of amino acid glycine and dTMP. Dihydrofolate reductase enzyme replenishes tetrahydrofolate from dihydrofolate for the above mentioned biosynthetic processes. The dihydrofolate reductase and thymidylate synthase activities are catalysed by a bifunctional enzyme in both Plasmodium falciparum and Coccidians Toxoplasma gondii and Neospora caninum. In addition to the de novo folate biosynthesis pathway, T. gondii and N. caninum can salvage folate from host. Massimine et al demonstrated the uptake of radio-labelled exogenous folic acid and revealed the presence of common folate transporter which has high affinity for folic acid. This transporter is suggested to be bidirectional and concentration-dependent. They also added that T. gondii and other apicomplexans encode folate transporters as there are putative transporters homologous to BT1 family proteins present in these apicomplexan genomes [1].
T. gondii and N. caninum also possess the enzymes for the synthesis of tetrahydrobiopterin and dihydrobiopterin. Tetrahydrobiopterin is an important cofactor in the hydroxylation of phenylalanine to tyrosine (catalysed by the enzyme phenylalanine hydroxylase), a reaction which is present in the Coccidians (phenylalanine metabolism) and absent in Plasmodium species. The enzymes 1.1.1.153 (catalyses conversion of 6-pyruvoyl-5,6,7,8-tetrahydropterin into tetrahydrobiopterin) and 1.5.1.34 (converts dihydrobiopterin to tetrahydrobiopterin) are absent in P. falciparum. The two aromatic amino acid hydroxylase enzymes present in these Coccidia genomes utilise tetrahydrobiopterin as cofactor. Homology-based search has also led to the identification of five enzymes catalysing biosynthesis of molybdopterin from GTP in T. gondii. The orthologs of four of the five molybdopterin synthesis enzymes in T. gondii were identified in N. caninum genome, whereas the other one is missing in the gene models. Sulfite oxidase, an enzyme utilising molybdopterin as cofactor is present in T. gondii. This sulfite oxidase enzyme is also missing in N. caninum gene models. It is not exactly known whether the sulfite oxidase function is absent in N. caninum.
Molybdopterin dependent enzymes in N. caninum genome

Sources and fates of metabolites:
- substrate GTP, from Purine metabolism
- product Glycoaldehyde, used in ?
- substrate Chorismate, from Shikimate biosynthesis
- product Pyruvate, used in Glycolysis, Pyruvate metabolism, Alanine metabolism
- substrate Glutamine, from Glutamate metabolism
- product Glutamate, used in Glutamate metabolism
- substrate Folate, from Host
- substrate Serine, from Glycine, serine and cysteine metabolism
- product Glycine, used in Glycine, serine and cysteine metabolism
- substrate Methionyl-tRNA, from Methionine metabolism
- substrate Dihydrobiopterin, from Phenylalanine and tyrosine metabolism
- product Tetrahydrobiopterin, used in Phenylalanine and tyrosine metabolism
